Organism: Drosophila melanogaster (Fruit fly)

Member: Hexokinase-2, gene Hex-T, UniProt Q9NFT7, EC 2.7.1.1
  a D-hexose + ATP => a D-hexose 6-phosphate + ADP + H(+) [RHEA:22740]
  D-mannose + ATP => D-mannose 6-phosphate + ADP + H(+) [RHEA:11028]
  D-fructose + ATP => D-fructose 6-phosphate + ADP + H(+) [RHEA:16125]
  D-glucose + ATP => D-glucose 6-phosphate + ADP + H(+) [RHEA:17825]
  Function: Catalyzes the phosphorylation of various hexoses to hexose 6-phosphate.
  Evidence for the pathway: by similarity

Pathway: hexose metabolism (carbohydrate metabolism) in Drosophila melanogaster (Fruit fly).
